lycium barbarum polysaccharide
Homo sapiens, Comparative Toxicogenomics Database, MeSH C500223

Interactions in context:
- lycium barbarum polysaccharide inhibits the reaction [Hydrogen Peroxide results in increased expression of CASP3 mRNA] (PMID 38202631)
- lycium barbarum polysaccharide inhibits the reaction [Hydrogen Peroxide results in increased expression of IL6 mRNA] (PMID 38202631)
- lycium barbarum polysaccharide inhibits the reaction [Hydrogen Peroxide results in increased expression of JUN mRNA] (PMID 38202631)
- lycium barbarum polysaccharide inhibits the reaction [Hydrogen Peroxide results in increased expression of MMP9 mRNA] (PMID 38202631)
- lycium barbarum polysaccharide inhibits the reaction [Hydrogen Peroxide results in increased expression of TNF mRNA] (PMID 38202631)

Effects on cell and tissue processes:
- lycium barbarum polysaccharide inhibits the reaction [Hydrogen Peroxide results in increased negative regulation of G2/M transition of mitotic cell cycle], in Epithelium, Corneal, Cell Line (PMID 38202631)
- lycium barbarum polysaccharide inhibits the reaction [Hydrogen Peroxide results in increased negative regulation of wound healing], in Epithelium, Corneal, Cell Line (PMID 38202631)
- lycium barbarum polysaccharide inhibits the reaction [Hydrogen Peroxide results in increased positive regulation of apoptotic process], in Epithelium, Corneal, Cell Line (PMID 38202631)
- lycium barbarum polysaccharide inhibits the reaction [Hydrogen Peroxide results in increased positive regulation of reactive oxygen species biosynthetic process], in Epithelium, Corneal, Cell Line (PMID 38202631)
